S-adenosylmethioninamine biosynthesis in Caldicellulosiruptor bescii (strain ATCC BAA-1888 / DSM 6725 / KCTC 15123 / Z-1320) (Anaerocellum thermophilum)

Class: Amine and polyamine biosynthesis

Sub-pathway: S-adenosylmethioninamine from S-adenosyl-L-methionine
Step 1 of 1: S-adenosylmethionine decarboxylase proenzyme, gene speH (Athe_2122), UniProt B9MLX4, EC 4.1.1.50
  S-adenosyl-L-methionine + H(+) = S-adenosyl 3-(methylsulfanyl)propylamine + CO2 [RHEA:15981]
  Cofactors: pyruvate
  Function: Catalyzes the decarboxylation of S-adenosylmethionine to S-adenosylmethioninamine (dcAdoMet), the propylamine donor required for the synthesis of the polyamines spermine and spermidine from the diamine putrescine.
  Evidence for the pathway: by sequence model
